MNXR200554: reaction in the MetaNetX namespace

Reaction: a disaccharide (MNXM1136192) [side 1] = a disaccharide (MNXM1136192) [side 2]
Mass and charge balanced. Transport between compartments.
Compounds:
- a disaccharide (MNXM1136192; metacycM:Disaccharides)

The same reaction in each source database:
- MetaCyc RXN0-7203: a disaccharide [inside] <=> a disaccharide [outside]
